ADP-L-glycero-beta-D-manno-heptose biosynthesis in Pseudomonas aeruginosa (strain UCBPP-PA14)

Class: Nucleotide-sugar biosynthesis

Sub-pathway: ADP-L-glycero-beta-D-manno-heptose from D-glycero-beta-D-manno-heptose 7-phosphate
Step 1 of 4: Bifunctional protein HldE, gene hldE (PA14_66060), UniProt Q02F21, EC 2.7.1.167, 2.7.7.70
  D-glycero-beta-D-manno-heptose 7-phosphate + ATP = D-glycero-beta-D-manno-heptose 1,7-bisphosphate + ADP + H(+) [RHEA:27473]
  D-glycero-beta-D-manno-heptose 1-phosphate + ATP + H(+) = ADP-D-glycero-beta-D-manno-heptose + diphosphate [RHEA:27465]
  Evidence for the pathway: by sequence model
Step 3 of 4: Bifunctional protein HldE, gene hldE (PA14_66060), UniProt Q02F21, EC 2.7.1.167, 2.7.7.70
  D-glycero-beta-D-manno-heptose 7-phosphate + ATP = D-glycero-beta-D-manno-heptose 1,7-bisphosphate + ADP + H(+) [RHEA:27473]
  D-glycero-beta-D-manno-heptose 1-phosphate + ATP + H(+) = ADP-D-glycero-beta-D-manno-heptose + diphosphate [RHEA:27465]
  Evidence for the pathway: by sequence model
Step 4 of 4: ADP-L-glycero-D-manno-heptose-6-epimerase, gene hldD (PA14_20890), UniProt Q02QH1, EC 5.1.3.20
  ADP-D-glycero-beta-D-manno-heptose = ADP-L-glycero-beta-D-manno-heptose [RHEA:17577]
  Cofactors: NADP(+)
  Function: Catalyzes the interconversion between ADP-D-glycero-beta-D-manno-heptose and ADP-L-glycero-beta-D-manno-heptose via an epimerization at carbon 6 of the heptose.
  Evidence for the pathway: by sequence model
